six1a (ZFIN:ZDB-GENE-040718-155)
GO-CAM causal activity model. Organism: Danio rerio.

Annotated activities:
- six1a has DNA-binding transcription factor activity, RNA polymerase II-specific [PMID 21745464]
- six1a acts causally upstream of or within regulation of skeletal muscle cell proliferation [PMID 23444384]
- six1a acts causally upstream of or within skeletal muscle fiber development [PMID 24634509]
- six1a acts causally upstream of or within regulation of inner ear receptor cell differentiation [PMID 21745464]